# Sterol regulatory element-binding protein cleavage-activating protein (gene SCAP, UniProt A6QM06, BMDBP02128)

Organism: Bos taurus
Type: enzyme
Specific function: Escort protein required for cholesterol as well as lipid homeostasis. Regulates export of the SCAP/SREBF complex from the ER upon low cholesterol. Formation of a ternary complex with INSIG at high sterol concentrations leads to masking of an ER-export signal in SCAP and retention of the complex in the ER. Low sterol concentrations trigger release of INSIG, a conformational change in the SSC domain of SCAP, unmasking of the ER export signal, recruitment into COPII-coated vesicles, transport to the Golgi complex, proteolytic cleavage of SREBF in the Golgi, release of the transcription factor fragment of SREBF from the membrane, its import into the nucleus and up-regulation of LDLR, INSIG1 and the mevalonate pathway (By similarity).

## Associated metabolites
Cholesterol